Glycolysis in Streptococcus sanguinis (strain SK36)

Class: Carbohydrate degradation

Sub-pathway: D-glyceraldehyde 3-phosphate and glycerone phosphate from D-glucose
Step 3 of 4: ATP-dependent 6-phosphofructokinase, gene pfkA (SSA_0847), UniProt A3CM69, EC 2.7.1.11
  beta-D-fructose 6-phosphate + ATP = beta-D-fructose 1,6-bisphosphate + ADP + H(+) [RHEA:16109]
  Cofactors: Mg(2+)
  Regulation: Allosterically activated by ADP and other diphosphonucleosides, and allosterically inhibited by phosphoenolpyruvate.
  Location: Cytoplasm
  Evidence for the pathway: by sequence model

Sub-pathway: pyruvate from D-glyceraldehyde 3-phosphate
Step 2 of 5: Phosphoglycerate kinase, gene pgk (SSA_0302), UniProt A3CKQ4, EC 2.7.2.3
  (2R)-3-phosphoglycerate + ATP = (2R)-3-phospho-glyceroyl phosphate + ADP [RHEA:14801]
  Location: Cytoplasm
  Evidence for the pathway: by sequence model
Step 3 of 5: 2,3-bisphosphoglycerate-dependent phosphoglycerate mutase, gene gpmA (SSA_0688), UniProt A3CLS0, EC 5.4.2.11
  (2R)-2-phosphoglycerate = (2R)-3-phosphoglycerate [RHEA:15901]
  Evidence for the pathway: by sequence model
Step 4 of 5: Enolase, gene eno (SSA_0886), UniProt A3CMA7, EC 4.2.1.11
  (2R)-2-phosphoglycerate = phosphoenolpyruvate + H2O [RHEA:10164]
  Cofactors: Mg(2+)
  Location: Cytoplasm. Secreted. Cell surface
  Evidence for the pathway: by sequence model
